CTP biosynthesis via salvage pathway in Streptococcus gordonii (strain Challis / ATCC 35105 / BCRC 15272 / CH1 / DL1 / V288)

Class: Pyrimidine metabolism

Sub-pathway: CTP from cytidine
Step 1 of 3: Uridine kinase, gene udk (SGO_0951), UniProt A8AWT2, EC 2.7.1.48
  uridine + ATP = UMP + ADP + H(+) [RHEA:16825]
  cytidine + ATP = CMP + ADP + H(+) [RHEA:24674]
  Location: Cytoplasm
  Evidence for the pathway: by sequence model
